# BZIP60 regulon

Organism: Arabidopsis thaliana
Source: ATRM (Arabidopsis Transcriptional Regulatory Map)

Activated targets (5):
- BIP3 (AT1G09080), Heat shock protein 70 (Hsp 70) family protein: PMID 21482766, 19017746
- CNX2 (AT2G31955), cofactor of nitrate reductase and xanthine dehydrogenase 2: PMID 15781873
- B73 (AT5G20990), molybdopterin biosynthesis CNX1 protein / molybdenum cofactor biosynthesis enzyme CNX1 (CNX1): PMID 15781873
- BIP1 (AT5G28540), heat shock protein 70 (Hsp 70) family protein: PMID 19017746
- BIP2 (AT5G42020), Heat shock protein 70 (Hsp 70) family protein: PMID 15781873, 19352029

Regulator gene: AT1G42990, basic region/leucine zipper motif 60
